Pathway figure: Interaction mechanism between intestinal flora and cAMP-PKA signaling pathway in neurological diseases
Paper: Exploring the interaction between the gut microbiota and cyclic adenosine monophosphate-protein kinase A signaling pathway: a potential therapeutic approach for neurodegenerative diseases. Fengcheng Deng, et al. Neural Regen Res. 2025 Nov;20(11). PMC11881707, F3
Automatic matches of the figure's words to Homo sapiens gene names (unchecked): COMT, TPH1, CRH, CORT

Caption: Interaction mechanism between intestinal flora and cAMP-PKA signaling pathway in neurological diseases.The intestinal flora influences the cAMP-PKA signaling pathway through the regulation of metabolites, neurotransmitter precursors, key synthetic enzymes, metabolic enzymes, and receptors. Activation of the cAMP-PKA signaling pathway can subsequently impact the synthesis and release of neurotransmitters that can, in turn, feedback on the composition and function of the intestinal microbiota. Together, these interactions may play a significant role in neurological diseases. 5-HT: Serotonin; AC: adenylate cyclase; ACTH: adrenocorticotropic hormone; Arg: arginine; CA: catecholamine; cAMP: cyclic adenosine monophosphate; CNS: central nervous system; COMT: catechol-O-methyltransferase; CORT: corticosterone; CRH: corticotropin releasing hormone; GABA: gamma-aminobutyric acid; GABAR: gamma-aminobutyric acid receptor; GLP-1: glucagon-like peptide-1; Glu: glutamate; GPCR: G protein-coupled receptor; GR: glucocorticoid receptor; GTPCH1: GTP cyclohydrolase 1; HPA axis: hypothalamic–pituitary–adrenal axis; L-DA: levo-dopa; LPS: lipopolysaccharides; MAO: monoamine oxidase; Orn: ornithine; PDE: phosphodiesterase; Phe: phenylalanine; PKA: protein kinase A; SCFA: short-chain fatty acids; TH: tyrosine hydroxylase; TPH1: tryptophan hydroxylase 1; Trp: tryptophan; Tyr: tyrosine; TYR: tyrosinase
